Signaling by ERBB2 in Cancer (SBML model, repository LucaSforza/sbml2sim) (part 4 of 4)

Organism: Homo sapiens
Publication: PMID 18978815, PMID 27903463, PMID 21638049, PMID 22046346, PMID 23220880, PMID 23843458, PMID 25853726, PMID 26375550, PMID 28274957, PMID 30314968, PMID 22908275, PMID 30449325, PMID 31292270, PMID 23948973, PMID 29967253
Annotated as: Reactome R-HSA-1227990

Gene amplification of the ERBB2 (HER2) oncogene is observed across various different cancer types. In addition to HER2 gene amplification, sequencing of tumour samples have revealed HER2 mutations, which fall within three major regions: the extracellular domain (ECD), transmembrane domain/ juxtamembrane domain (TMD/JMD) and kinase domain (KD). Based on the functional studies of their catalytic activity, signaling and drug sensitivity, as well as their time of occurence with respect to treatment, these mutation can be classified as primary mutations, that can be activating or silent, and may confer drug resistance, and secondary mutations, associated with development of drug resistance upon initial response to targeted therapy.Overexpression of ERBB2 (HER2) protein, usually as a consequence of ERBB2 gene amplification, leads to formation of constitutively active, growth factor independent, ERBB2 homodimers, which are sensitive to the therapeutic antibody trastuzumab (herceptin) (Pickl and Ries 2009).Co-overexpression of ERBB2 and its dimerization partner ERBB3 leads to formation of both ERBB2 homodimers and ERRB2:ERBB3 heterodimers and is associated with chemotherapy resistance and reduced relapse-free and overall survival (Spears et al. 2012).Mutations in the kinase domain (KD) of ERBB2 result in constitutive activation of ERBB2 signaling, facilitate heterodimerization of ERBB2 with other EGFR family members and increase the signaling intensity (Kancha et al. 2011). Functionally studied ERBB2 KD mutants include ERBB2 L755S, ERBB2 L755P, ERBB2 I767M, ERBB2 D769H, ERBB2 V777L, ERBB2 G778_P780dup, ERBB2 T798I, ERBB2 T798M, ERBB2 V842I, ERBB2 T862A, ERBB2 L869R, ERBB2 H878Y and ERBB2 R896C (Kancha et al. 2011, Bose et al. 2013, Collier et al. 2013, Hu, Wan et al. 2015; Hu, Hu et al. 2015, Hanker et al. 2017, Croessmann et al. 2019).Sensitivity to tyrosine kinase inhibitors (TKIs) and the therapeutic antibody trastuzumab (herceptin) differs between different ERBB2 KD mutants (Bose et al. 2013, Rexer et al. 2013, Nagano et al. 2018).ERBB2 extracellular domain (ECD) mutants harbor missense mutations that lead to substitutions of amino acid residues in the heterodimerization arm contact surface, involved in formation of ERBB2 heterodimers (Greulich et al. 2012).Recurrent missense mutations in regions encoding the transmembrane domain (TMD) and the juxtamembrane domain (JMD) are frequently reported in cancer. TMD and JMD mutations can activate ERBB2 signaling by improving the active dimer interface or by stabilizing the active conformation (Ou et al. 2017, Pahuja et al. 2018).ERBB2 TMD/JMD mutants differ in their sensitivity to the therapeutic antibody pertuzumab, which blocks ligand-driven heterodimerization of ERBB2 (Pahuja et al. 2018).

36. ERBB2 KD mutants bind TKIs: TKIs (ERBB2) [cytosol] [cytosol] + ERBB2 KD mutants (TKI sensitive):ERBIN:HSP90:CDC37 [plasma membrane] [plasma membrane] => ERBB2 KD mutants:TKIs:ERBIN:HSP90:CDC37 [plasma membrane] [plasma membrane]
   Reactome R-HSA-9665121, DOID:162, PMID 23220880, PMID 22046346, PMID 29967253, PMID 18413839, PMID 28274957, PMID 25853726
   Sensitivity to different tyrosine kinase inhibitors varies among ERBB2 mutants. The following ERBB2 KD mutants are at least partially sensitive to lapatinib:ERBB2 L755M (Nagano et al. 2018 - partial sensitivity);ERBB2 D769H (Bose et al. 2013, Nagano et al. 2018);ERBB2 V777L (Kancha et al. 2011, Bose et al. 2013, Nagano et al. 2018);ERBB2 V777M (Nagano et al. 2018);ERBB2 T862A (Kancha et al. 2011 - partial sensitivity, Nagano et al. 2018 - partial sensitivity);ERBB2 H878Y (Kancha et al. 2011, Nagano et al. 2018);The following ERBB2 KD mutants are at least partially sensitive to neratinib (HKI-272):ERBB2 L755M (Nagano et al. 2018);ERBB2 L755P (Nagano et al. 2018 - partial sensitivity);ERBB2 L755S (Cocco et al. 2018; Nagano et al. 2018 - partial sensitivity);ERBB2 I767M (Bose et al. 2013, Nag
37. Phosphorylated heterodimers of ERBB2 TMD/JMD mutants recruit GRB2:SOS1 through SHC1: GRB2-1:SOS1 [cytosol] [cytosol] + p-6Y-ERBB2 TMD/JMD mutants:Ligand-Activated p-EGFR,p-ERBB3,(p-ERBB4):p-SHC1 [plasma membrane] [plasma membrane] => p-6Y-ERBB2 TMD/JMD mutants:Ligand-Activated p-EGFR,p-ERBB3,(p-ERBB4):p-SHC1:GRB2:SOS1 [plasma membrane] [plasma membrane]
   Reactome R-HSA-9665699, DOID:162, PMID 23220880, PMID 24971884
   Activation of downstream RAS signaling was shown for ERBB2 S653C (de Martino et al. 2014) and ERBB2 R678Q (Bose et al. 2013, de Martino et al. 2014) through activating tyrosine phosphorylation on ERKs (MAPK1 and MAPK3) and SHC1. It is assumed that heterodimers of ERBB2 TMD/JMD mutants, like the wild type ERBB2 heterodimers, bind to and phosphorylate SHC1, leading to the recruitment of the GRB2:SOS1 complex.
38. RAS activation by SOS1 bound to phosphorylated heterodimers of ERBB2 KD mutants and EGFR: GTP [cytosol] [cytosol] + p21 RAS:GDP [plasma membrane] [plasma membrane] => p21 RAS:GTP [plasma membrane] [plasma membrane] + GDP [cytosol] [cytosol]
   catalyst: p-6Y-ERBB2 KD mutants:EGF:p-6Y-EGFR:GRB2:SOS1 [plasma membrane] [plasma membrane]
   Reactome R-HSA-9665009, GO:0005085, DOID:162, PMID 18413839, PMID 22046346, PMID 23220880, PMID 30301790, PMID 25994018, PMID 26545934
   The following EGFR-binding ERBB2 KD mutants that were shown to activate RAS/RAF/MAPK signaling, evidenced by activating phosphorylation of ERKs (MAPK1 and MAPK3), are assumed to, like the wild type ERBB2:EGFR heterodimer, directly bind to the GRB2:SOS1 complex, leading to activating guanyl nucleotide exchange on RAS:ERBB2 L755S (Trowe et al. 2008, Kancha et al. 2011, Bose et al. 2013, Cocco et al. 2018);ERBB2 L755P (Kancha et al. 2011);ERBB2 I767M (Ng et al. 2015; binding to EGFR indirectly demonstrated by Bose et al. 2013);ERBB2 D769H (Bose et al. 2013);ERBB2 V777L (Kancha et al. 2011, Bose et al. 2013);ERBB2 G778_P780dup (Suzawa et al. 2016);ERBB2 T798M (Kancha et al. 2011, Rexer et al. 2013);ERBB2 T798I (Hanker et al. 2017);ERBB2 V842I (Bose et al. 2013);ERBB2 T862A (Kancha et al. 2011)
39. Phosphorylated heterodimers of ERBB2 TMD/JMD mutants and EGFR phosphorylate PLCG1: p-6Y-ERBB2 R678Q:EGF:p-6Y-EGFR:PLCG1 [plasma membrane] [plasma membrane] + 4 ATP [cytosol] [cytosol] => 4 ADP [cytosol] [cytosol] + p-4Y-PLCG1 [plasma membrane] [plasma membrane] + p-6Y-ERBB2 R678Q:EGF:p-6Y-EGFR [plasma membrane] [plasma membrane]
   catalyst: p-6Y-ERBB2 R678Q:EGF:p-6Y-EGFR:PLCG1 [plasma membrane] [plasma membrane]
   Reactome R-HSA-9665704, GO:0004713, EC 2.7.10.2, DOID:162, PMID 23220880
   Activation of downstream PLCG1 signaling was demonstrated for ERBB2 R678Q, through activating tyrosine phosphorylation on PLCG1 (Bose et al. 2013). It is assumed that the heterodimer of ERBB2 R678Q and EGFR, like the wild type ERBB2:EGFR heterodimer, binds to and phosphorylates PLCG1, leading to activation of PLCgamma1 signaling.
40. Resistant ERBB2 KD mutants do not bind neratinib: neratinib [cytosol] [cytosol] + ERBB2 KD mutants (neratinib resistant):ERBIN:HSP90:CDC37 [plasma membrane] [plasma membrane] => (nothing)
   Reactome R-HSA-9665286, DOID:162, PMID 28274957
   The following ERBB2 KD mutants are resistant to neratinib (HKI-272):ERBB2 T798I (Hanker et al. 2017);ERBB2 T798M (Hanker et al. 2017);
41. ERBB2 KD mutants trans-autophosphorylate: Heterodimers of ERBB2 KD mutants [plasma membrane] [plasma membrane] + 43 ATP [cytosol] [cytosol] => 43 ADP [cytosol] [cytosol] + Phosphorylated heterodimers of ERBB2 KD mutants [plasma membrane] [plasma membrane]
   catalyst: Heterodimers of ERBB2 KD mutants [plasma membrane] [plasma membrane]
   inhibitors: ERBB2 KD mutants (trastuzumab sensitive):trastuzumab:ERBIN:HSP90:CDC37 [plasma membrane] [plasma membrane], ERBB2 KD mutants:TKIs:ERBIN:HSP90:CDC37 [plasma membrane] [plasma membrane]
   Reactome R-HSA-9664588, GO:0004713, EC 2.7.10.2, DOID:162, PMID 22046346, PMID 23220880, PMID 30854046, PMID 26545934, PMID 23948973, PMID 25853726
   The following ERBB2 KD mutants were shown to undergo trans-autophosphorylation in the presence of EGFR:ERBB2 L755P (Bose et al. 2013);ERBB2 L755S (Kancha et al. 2011, Bose et al. 2013);ERBB2 I767M (Bose et al. 2013);ERBB2 D769H (Bose et al. 2013);ERBB2 D769Y (Bose et al. 2013);ERBB2 V777L (Kancha et al. 2011, Bose et al. 2013);ERBB2 G778_P780dup (Bose et al. 2013, Suzawa et al. 2016, Ogoshi et al. 2019);ERBB2 T798M (Kancha et al. 2011, Rexer et al. 2013)ERBB2 V842I (Bose et al. 2013); ERBB2 T862A (Kancha et al. 2011);ERBB2 H878Y (Kancha et al. 2011, Hu, Hu et al. 2015, Hu, Wan et al. 2015);ERBB2 R896C (Bose et al. 2013);ERBB2 Y772_A775dup (Wang et al. 2006)The following ERBB2 KD mutants were shown to undergo trans-autophosphorylation in the presence of ERBB3:ERBB2 L755P (Bose et al. 2013);
42. ERBB2 KD mutants bind trastuzumab: ERBB2 KD mutants (trastuzumab sensitive):ERBIN:HSP90:CDC37 [plasma membrane] [plasma membrane] + trastuzumab [extracellular region] [extracellular region] => ERBB2 KD mutants (trastuzumab sensitive):trastuzumab:ERBIN:HSP90:CDC37 [plasma membrane] [plasma membrane]
   Reactome R-HSA-9649393, DOID:162, PMID 29967253
   The following ERBB2 KD mutants are at least partially sensitive to the therapeutic antibody trastuzumab (herceptin):ERBB2 L755M (Nagano et al. 2018);ERBB2 D769H (Nagano et al. 2018);ERBB2 V777M (Nagano et al. 2018);ERBB2 H878Y (Nagano et al. 2018);
43. ERBB2 TMD/JMD mutants bind pertuzumab: pertuzumab [extracellular region] [extracellular region] + ERBB2 R678Q:ERBIN:HSP90:CDC37 [plasma membrane] [plasma membrane] => ERBB2 R678Q:pertuzumab:ERBIN:HSP90:CDC37 [plasma membrane] [plasma membrane]
   Reactome R-HSA-9665703, DOID:162, PMID 30449325
   ERBB2 R678Q is sensitive to pertuzumab (Pahuja et al. 2018).
44. ERBB2 binds trastuzumab: ERBB2:ERBIN:HSP90:CDC37 [plasma membrane] [plasma membrane] + trastuzumab [extracellular region] [extracellular region] => ERBB2:trastuzumab:ERBIN:HSP90:CDC37 [plasma membrane] [plasma membrane]
   Reactome R-HSA-9652277, DOID:162, PMID 2566907, PMID 1350088, PMID 29490608, PMID 18978815
   ERBB2 signaling is inhibited by binding of ERBB2 to ERBB2-directed therapeutic recombinant antibody trastuzumab (herceptin), used an anti-cancer therapeutic in tumors that overexpress ERBB2 (Hudziak et al. 1989, Carter et al. 1992). Trastuzumab does not prevent homodimerization of overexpressed ERBB2 and remains bound to ERBB2 (HER2) homodimers (Maadi et al. 2018). Autophosphorylation of ERBB2 homodimers and downstream signaling is inhibited by trastuzumab (Pickl and Ries 2009). It is unclear whether trastuzumab mainly acts through endocytosis-mediated downregulation of ERBB2 receptor on the cell surface or through interference with the kinase activity. The mechanism of trastuzumab action may also rely on antibody-dependent cellular cytotoxicity (ADCC) (Maadi et al. 2008).
45. ERBB2 TMD/JMD mutants bind TKIs: ERBB2 TMD/JMD mutants (TKI sensitive):ERBIN:HSP90:CDC37 [plasma membrane] [plasma membrane] + afatinib, neratinib, lapatinib [cytosol] [cytosol] => ERBB2 TMD/JMD mutants (TKI sensitive):TKI:ERBIN:HSP90:CDC37 [plasma membrane] [plasma membrane]
   Reactome R-HSA-9665702, DOID:162, PMID 23220880, PMID 24971884, PMID 30449325
   The following ERBB2 TMD/JMD mutants are sensitive to lapatinib:ERBB2 S653C (de Martino et al. 2014);ERBB2 R678Q (Bose et al. 2013);The following ERBB2 TMD/JMD mutants are sensitive to neratinib:ERBB2 V659E (Pahuja et al. 2018);ERBB2 G660D (Pahuja et al. 2018);ERBB2 G660R (Pahuja et al. 2018);ERBB2 R678Q (Bose et al. 2013, Pahuja et al. 2018);ERBB2 Q709L (Pahuja et al. 2018);The following ERBB2 TMD/JMD mutants are sensitive to afatinib:ERBB2 G660D (Pahuja et al. 2018);ERBB2 G660R (Pahuja et al. 2018);ERBB2 S653C (de Martino et al. 2014);ERBB2 R678Q (Pahuja et al. 2018);ERBB2 Q709L (Pahuja et al. 2018).
46. Trans-autophosphorylation of ERBB2 homodimer: ERBB2 homodimer [plasma membrane] [plasma membrane] + 12 ATP [cytosol] [cytosol] => 12 ADP [cytosol] [cytosol] + p-ERBB2 homodimer [plasma membrane] [plasma membrane]
   catalyst: ERBB2 homodimer [plasma membrane] [plasma membrane]
   inhibitors: ERBB2:trastuzumab:ERBIN:HSP90:CDC37 [plasma membrane] [plasma membrane], ERBB2:TKIs:ERBIN:HSP90:CDC37 [plasma membrane] [plasma membrane]
   Reactome R-HSA-1248694, GO:0004713, EC 2.7.10.2, DOID:162, PMID 7478576, PMID 1706616, PMID 29490608, PMID 18978815
   ERBB2 homodimers trans-autophosphorylate to form phosphorylated ERBB2 that activates downstream signaling cascades (Hazan et al. 1990, Ricci et al. 1995, Pickl and Ries 2009, Maadi et al. 2018). The best characterized trans-autophophosphorylation sites in ERBB2 heterodimers are tyrosines Y1023, Y1139, Y1196, Y1221, Y1222 and Y1248. Studies of ERBB2 homodimers have not investigated trans-autophosphorylated tyrosines of ERBB2 comprehensively. Instead, each study reported a subset of trans-autophosphorylation sites:Y1023 and Y1248 (Hazan et al. 1990);Y1139, Y1221 and Y1248 (Ricci et al. 1995);Y1248 (Pickl and Ries 2009);Y1139 and Y1248 (Maadi et al. 2018) – this study also identified Y1005, Y1112, Y1127 and Y1196 as trans-autophosphorylation sites.For ERBB2 homodimers, six canonical sites (Y1
47. ERBB2 ECD mutants bind trastuzumab: ERBB2 ECD mutants:ERBIN:HSP90:CDC37 [plasma membrane] [plasma membrane] + trastuzumab [extracellular region] [extracellular region] => ERBB2 ECD mutants:ERBIN:HSP90:CDC37:trastuzumab [plasma membrane] [plasma membrane]
   Reactome R-HSA-9665405, DOID:162, PMID 23220880, PMID 22908275
   Comapred with the wild type ERBB2, ERBB2 G309E, ERBB2 S310F and ERBB2 S310Y are more sensitive to the ERBB2-directed therapeutic antibody trastuzumab (herceptin) (Greulich et al. 2012). ERBB2 G309A was also responsive to trastuzumab (Bose et al. 2013).
48. Phosphorylated heterodimers of ERBB2 ECD mutants and EGFR bind SHC1: SHC1 [cytosol] [cytosol] + p-6Y-ERBB2 ECD mutants:EGF:p-6Y-EGFR [plasma membrane] [plasma membrane] => p-6Y-ERBB2 ECD mutants:EGF:p-6Y-EGFR:SHC1 [plasma membrane] [plasma membrane]
   Reactome R-HSA-9665416, DOID:162, PMID 23220880, PMID 22908275
   RAS signaling is activated dowsntream of ERBB2 ECD mutants ERBB2 G309A (Bose et al. 2013), ERBB2 G309E (Greulich et al. 2012) and ERBB2 S310F (Greulich et al. 2012), as evidenced by activating phosphorylation of ERKs (MAPK1 and MAPK3). It is assumed that phosphorylated heterodimers of ERBB2 ECD mutants and EGFR, like phosphorylated heterodimers of the wild type ERBB2, bind to SHC1.
49. Phosphorylated heterodimers of ERBB2 KD mutants recruit GRB2:SOS1 through SHC1: Phosphorylated heterodimers of ERBB2 KD mutants:p-Y349,Y350-SHC1 [plasma membrane] [plasma membrane] + GRB2-1:SOS1 [cytosol] [cytosol] => Phosphorylated heterodimers of ERBB2 KD mutants:p-Y349,Y350-SHC1:GRB2:SOS1 [plasma membrane] [plasma membrane]
   Reactome R-HSA-9664983, DOID:162, PMID 16843263, PMID 22046346, PMID 18413839, PMID 23220880, PMID 30301790, PMID 25994018
   For the following ERBB2 KD mutants that were shown to activate RAS/RAF/MAPK signaling, it is assumed that they, like phosphorylated heterodimers of the wild type ERBB2, bind to and phosphorylate SHC1, leading to recruitment of the GRB2:SOS1 complex:ERBB2 L755P (Kancha et al. 2011);ERBB2 L755S (Trowe et al. 2008, Kancha et al. 2011, Bose et al. 2013, Cocco et al. 2018);ERBB2 I767M (Ng et al. 2015);ERBB2 D769H (Bose et al. 2013);ERBB2 V777L (Kancha et al. 2011, Bose et al. 2013);ERBB2 G778_P780dup (Suzawa et al. 2016);ERBB2 T798I (Hanker et al. 2017);ERBB2 T798M (Kancha et al. 2011, Rexer et al. 2013);ERBB2 V842I (Bose et al. 2013);ERBB2 T862A (Kancha et al. 2011);ERBB2 L869R (Hanker et al. 2017);ERBB2 H878Y (Kancha et al. 2011, Hu, Hu et al. 2015, Hu, Wan et al. 2015);ERBB2 R896C (Bose et a
50. ERBB2 T862A does not bind sapitinib: Sapitinib [cytosol] [cytosol] + ERBB2 T862A:ERBIN:HSP90:CDC37 [plasma membrane] [plasma membrane] => (nothing)
   Reactome R-HSA-9665304, DOID:162, PMID 29967253
   The following ERBB2 KD mutants are resistant to sapitinib:ERBB2 T862A (Nagano et al. 2018);
51. ERBB2 TMD/JMD mutants bind trastuzumab: ERBB2 TMD/JMD mutants (trastuzumab):ERBIN:HSP90:CDC37 [plasma membrane] [plasma membrane] + trastuzumab [extracellular region] [extracellular region] => ERBB2 TMD/JMD mutants (trastuzumab):trastuzumab:ERBIN:HSP90:CDC37 [plasma membrane] [plasma membrane]
   Reactome R-HSA-9665696, DOID:162, PMID 23220880, PMID 30449325
   The following ERBB2 TMD/JMD mutants are sensitive to the therapeutic antibody trastuzumab (herceptin):ERBB2 V659E (Pahuja et al. 2018);ERBB2 G660D (Pahuja et al. 2018);ERBB2 G660R (Pahuja et al. 2018);ERBB2 R678Q (Bose et al. 2013, Pahuja et al. 2018);ERBB2 Q709L (Pahuja et al. 2018);
52. ERBB2 TMD/JMD mutants hetrodimerize: Ligand-Activated EGFR,ERBB3,(ERBB4) [plasma membrane] [plasma membrane] + ERBB2 TMD/JMD mutants:ERBIN:HSP90:CDC37 [plasma membrane] [plasma membrane] => HSP90 [cytosol] [cytosol] + ERBB2 TMD/JMD mutants:Ligand-Activated EGFR,ERBB3,(ERBB4) [plasma membrane] [plasma membrane] + CDC37 [cytosol] [cytosol] + ERBIN [plasma membrane] [plasma membrane]
   Reactome R-HSA-9665697, DOID:162, PMID 23220880, PMID 24971884, PMID 30449325
   TMD/JMD mutants that are activating in the presence of wild type ERBB2, such as ERBB2 R678Q, may form homodimers with the wild type ERBB2 (Pahuja et al. 2018).Based on trans-autophosphorylation of ERBB2 and its dimerization partners EGFR and ERBB3, the following ERBB2 TMD/JMD mutants are assumed to form heterodimers with EGFR and ERBB3:ERBB2 S653C (de Martino et al. 2014)ERBB2 R678Q (Bose et al. 2013, Pahuja et al. 2018).TMD/JMD mutants that are activating in the presence of wild type ERBB2, such as ERBB2 R678Q, may form homodimers with the wild type ERBB2 (Pahuja et al. 2018).Signaling by ERBB2 V659E, ERBB2 V659K, ERBB2 G660D, ERBB2 G660R, ERBB2 R677L, ERBB2 E693K and ERBB2 Q709L has not been sufficiently studied and they are annotated as candidates.
53. Phosphorylated heterodimers of ERBB2 KD mutants bind SHC1: Phosphorylated heterodimers of ERBB2 KD mutants [plasma membrane] [plasma membrane] + SHC1 [cytosol] [cytosol] => Phosphorylated heterodimers of ERBB2 KD mutants:SHC1 [plasma membrane] [plasma membrane]
   Reactome R-HSA-9664950, DOID:162, PMID 22046346, PMID 18413839, PMID 23220880, PMID 30301790, PMID 25994018, PMID 26545934
   Many ERBB2 KD mutants were shown to activate RAS/RAF/MAPK signaling, evidenced by activating phosphorylation of ERKs (MAPK1 and MAPK3). Based on downstream activation of RAS/RAF/MAPK cascade, it is assumed that phosphorylated heterodimers of the following ERBB2 KD mutants, like phosphorylated heterodimers of the wild type ERBB2, bind to SHC1: ERBB2 L755P (Kancha et al. 2011);ERBB2 L755S (Trowe et al. 2008, Kancha et al. 2011, Bose et al. 2013, Cocco et al. 2018);ERBB2 I767M (Ng et al. 2015);ERBB2 D769H (Bose et al. 2013);ERBB2 V777L (Kancha et al. 2011, Bose et al. 2013);ERBB2 G778_P780dup (Suzawa et al. 2016);ERBB2 T798I (Hanker et al. 2017);ERBB2 T798M (Kancha et al. 2011, Rexer et al. 2013);ERBB2 V842I (Bose et al. 2013);ERBB2 T862A (Kancha et al. 2011);ERBB2 L869R (Hanker et al. 2017);
54. ERBB2 T798M does not bind afatinib: Afatinib [cytosol] [cytosol] + ERBB2 T798M:ERBIN:HSP90:CDC37 [plasma membrane] [plasma membrane] => (nothing)
   Reactome R-HSA-9665311, DOID:162, PMID 28274957, PMID 23948973
   The following ERBB2 KD mutants are resistant to afatinib (BIBW2992):ERBB2 T798M (Rexer et al. 2013, Hanker et al. 2017);
55. ERBB2 homodimerization: 2 ERBB2:ERBIN:HSP90:CDC37 [plasma membrane] [plasma membrane] => 2 HSP90 [cytosol] [cytosol] + ERBB2 homodimer [plasma membrane] [plasma membrane] + 2 CDC37 [cytosol] [cytosol] + 2 ERBIN [plasma membrane] [plasma membrane]
   Reactome R-HSA-1227964, DOID:162, PMID 18978815, PMID 29490608, PMID 10878805, PMID 11071886, PMID 15568014
   ERBB2, present at low levels in normal cells, is overexpressed in cancer cells with ERBB2 gene amplification, leading to growth factor-independent activation of ERBB2 signaling through formation of ERBB2 homodimers (Pickl and Ries 2009, Maadi et al. 2018). It is assumed that during homodimerization, similar to normal heterodimerization with ligand-activated ERBB family members, chaperone proteins HSP90 and CDC37, as well as ERBB2IP, dissociate from ERBB2 (Borg et al. 2000, Xu et al. 2001, Citri et al. 2004).
56. ERBB2 KD mutants do not bind osimertinib: ERBB2 KD mutants (osimertinib resistant):ERBIN:HSP90:CDC37 [plasma membrane] [plasma membrane] + Osimertinib [cytosol] [cytosol] => (nothing)
   Reactome R-HSA-9665280, DOID:162, PMID 28274957
   The following ERBB2 KD mutants are resistant to osmertinib: ERBB2 T798I (Hanker et al. 2017);ERBB2 T798M (Hanker et al. 2017);ERBB2 L869R (Hanker et al. 2017);
57. Phosphorylated heterodimers of ERBB2 KD mutants phosphorylate SHC1: 2 ATP [cytosol] [cytosol] + Phosphorylated heterodimers of ERBB2 KD mutants:SHC1 [plasma membrane] [plasma membrane] => 2 ADP [cytosol] [cytosol] + Phosphorylated heterodimers of ERBB2 KD mutants:p-Y349,Y350-SHC1 [plasma membrane] [plasma membrane]
   catalyst: Phosphorylated heterodimers of ERBB2 KD mutants:SHC1 [plasma membrane] [plasma membrane]
   Reactome R-HSA-9664976, GO:0004713, EC 2.7.10.2, DOID:162, PMID 22046346, PMID 18413839, PMID 23220880, PMID 30301790, PMID 25994018, PMID 26545934
   For the following ERBB2 KD mutants that were shown to activate RAS/RAF/MAPK signaling, it is assumed that they, like phosphorylated heterodimers of the wild type ERBB2, bind to SHC1 and phosphorylate it:ERBB2 L755P (Kancha et al. 2011);ERBB2 L755S (Trowe et al. 2008, Kancha et al. 2011, Bose et al. 2013, Cocco et al. 2018);ERBB2 I767M (Ng et al. 2015);ERBB2 D769H (Bose et al. 2013);ERBB2 V777L (Kancha et al. 2011, Bose et al. 2013);ERBB2 G778_P780dup (Suzawa et al. 2016);ERBB2 T798I (Hanker et al. 2017);ERBB2 T798M (Kancha et al. 2011, Rexer et al. 2013);ERBB2 V842I (Bose et al. 2013);ERBB2 T862A (Kancha et al. 2011);ERBB2 L869R (Hanker et al. 2017);ERBB2 H878Y (Kancha et al. 2011, Hu, Hu et al. 2015, Hu, Wan et al. 2015);ERBB2 R896C (Bose et al. 2013);ERBB2 L755_T759del (Bose et al. 2013)
58. Phosphorylated heterodimers of ERBB2 ECD mutants and EGFR phosphorylate SHC1: p-6Y-ERBB2 ECD mutants:EGF:p-6Y-EGFR:SHC1 [plasma membrane] [plasma membrane] + 2 ATP [cytosol] [cytosol] => 2 ADP [cytosol] [cytosol] + p-6Y-ERBB2 ECD mutants:EGF:p-6Y-EGFR:p-Y349,Y350-SHC1 [plasma membrane] [plasma membrane]
   Reactome R-HSA-9665406, DOID:162, PMID 23220880, PMID 22908275
   RAS signaling is activated dowsntream of ERBB2 ECD mutants ERBB2 G309A (Bose et al. 2013), ERBB2 G309E (Greulich et al. 2012) and ERBB2 S310F (Greulich et al. 2012), as evidenced by activating phosphorylation of ERKs (MAPK1 and MAPK3). It is assumed that phosphorylated heterodimers of ERBB2 ECD mutants and EGFR, like phosphorylated heterodimers of the wild type ERBB2, can bind to and phosphorylate SHC1.
59. ERBB2 TMD/JMD mutants do not bind pertuzumab: pertuzumab [extracellular region] [extracellular region] + ERBB2 TMD/JMD mutants (pertuzumab resistant):ERBIN:HSP90:CDC37 [plasma membrane] [plasma membrane] => (nothing)
   Reactome R-HSA-9665708, DOID:162, PMID 30449325
   ERBB2 V659E, ERBB2 G660D, ERBB2 G660R and probably ERBB2 Q709L are resistant to therapeutic antibody pertuzumab (Pahuja et al. 2018).
60. Phosphorylated heterodimers of ERBB2 TMD/JMD mutants phosphorylate SHC1: 2 ATP [cytosol] [cytosol] + p-6Y-ERBB2 TMD/JMD mutants (RAS):Ligand-Activated p-EGFR,p-ERBB3,(p-ERBB4):SHC1 [plasma membrane] [plasma membrane] => 2 ADP [cytosol] [cytosol] + p-6Y-ERBB2 TMD/JMD mutants:Ligand-Activated p-EGFR,p-ERBB3,(p-ERBB4):p-SHC1 [plasma membrane] [plasma membrane]
   catalyst: p-6Y-ERBB2 TMD/JMD mutants (RAS):Ligand-Activated p-EGFR,p-ERBB3,(p-ERBB4):SHC1 [plasma membrane] [plasma membrane]
   Reactome R-HSA-9665705, GO:0004713, EC 2.7.10.2, DOID:162, PMID 23220880, PMID 24971884
   Activation of downstream RAS signaling was shown for ERBB2 S653C (de Martino et al. 2014) and ERBB2 R678Q (Bose et al. 2013, de Martino et al. 2014) through activating tyrosine phosphorylation on ERKs (MAPK1 and MAPK3) and SHC1. It is assumed that heterodimers of ERBB2 TMD/JMD mutants, like the wild type ERBB2 heterodimers, bind to and phosphorylate SHC1.
61. Resistant ERBB2 KD mutants do not bind lapatinib: Lapatinib [cytosol] [cytosol] + ERBB2 KD mutants (lapatinib resistant):ERBIN:HSP90:CDC37 [plasma membrane] [plasma membrane] => (nothing)
   Reactome R-HSA-9665284, DOID:162, PMID 29967253, PMID 23220880, PMID 25620423, PMID 22046346, PMID 30301790, PMID 18413839
   The following ERBB2 KD mutants are resistant to lapatinib:ERBB2 L755P (Kancha et al. 2011; Yang et al. 2015 - the L755P substitution results in a structural change that makes binding to lapatinib energetically unfavorable; Nagano et al. 2018); ERBB2 L755S (Kancha et al. 2011, Bose et al. 2013, Cocco et al. 2018, Nagano et al. 2018);ERBB2 D769Y (Bose et al. 2013; partial sensitivity reported by Nagano et al. 2018);ERBB2 T798I (Trowe et al. 2008);ERBB2 T798M (Kancha et al. 2011, Rexer et al. 2013, Hanker et al. 2017);ERBB2 T733I (Trowe et al. 2008);ERBB2 V842I (Bose et al. 2013, Nagano et al. 2018);ERBB2 L869R (Hanker et al. 2017);One study reported sensitivity of ERBB2 I767M, ERBB2 G778_P780dup and ERBB2 R896C to lapatinib (Nagano et al. 2018), while another study reported resistance (Bose
62. RAS guanyl nucleotide exchange mediated by the p-6Y- ERBB2 ECD mutants:EGF:p-6Y-EGFR:p-SHC1:GRB2:SOS1: GTP [cytosol] [cytosol] + p21 RAS:GDP [plasma membrane] [plasma membrane] => p21 RAS:GTP [plasma membrane] [plasma membrane] + GDP [cytosol] [cytosol]
   catalyst: p-6Y-ERBB2 ECD mutants:EGF:p-6Y-EGFR:p-Y349,Y350-SHC1:GRB2:SOS1 [plasma membrane] [plasma membrane]
   Reactome R-HSA-9665404, GO:0005085, DOID:162, PMID 23220880, PMID 22908275
   RAS signaling is activated dowsntream of ERBB2 ECD mutants ERBB2 G309A (Bose et al. 2013), ERBB2 G309E (Greulich et al. 2012) and ERBB2 S310F (Greulich et al. 2012), as evidenced by activating phosphorylation of ERKs (MAPK1 and MAPK3). It is assumed that phosphorylated heterodimers of ERBB2 ECD mutants and EGFR, like phosphorylated heterodimers of the wild type ERBB2, can recruit the GRB2:SOS1 complex through phosphorylated SHC1, leading to guanyl nucleotide exchange on RAS and activation of RAS signaling.